Putative nucleotide sugars biosynthesis pathway and EPS synthesis gens in P
High-quality-draft genome sequence of the multiple heavy metal resistant bacterium Pseudaminobacter manganicus JH-7T. Xian Xia, et al. Stand Genomic Sci. 2018;13:29. PMC6203287, F4

Putative nucleotide sugars biosynthesis pathway and EPS synthesis gens in P. manganicus JH-7T. a The predicted nucleotide sugars biosynthesis pathway. The numbers refer to the enzymes involved: 1, Glucokinase; 2, α-D-glucose phosphate-specific phosphoglucomutase; 3, UTP--glucose-1-phosphate uridylyltransferase; 4, UDP-glucose 4-epimerase GalE; 5, Glucose-6-phosphate isomerase; 6, Fructokinase; 7, Glutamine--fructose-6-phosphate aminotransferase; 8, Phosphoglucosamine mutase; 9, UDP-N-acetylglucosamine; 10, Glucose-6-phosphate isomerase; 11, Mannose-6-phosphate isomerase; 12, PTS-Man-EIIA, ManX; 13, Phosphoglucomutase; 14, Mannose-1-phosphate guanylyltransferase. b The EPS synthesis gene cluster in strain JH-7T
